Regulon: NtrC regulon
Species: Pelobacter carbinolicus str. DSM 2380
Database: RegPrecise 3
Biological process: Nitrogen assimilation
Effector: Phosphorylated NtrB, signal histidine kinase
Regulator family: Fis
Regulator locus tag: Pcar_1994
Regulog: NtrC - Desulfuromonadales
Regulator type: Transcription factor
Regulation mode: activator (repressor)
Size: 5 genes in 3 operons
Method: comparative genomics reconstruction; positions are relative to the first gene's start codon

Regulated operons:
- glnK2-amtB2. Site: TGCTCAAAATTTAAGCC at -241 (score 4.4). Genes: glnK2 (Pcar_1021): Nitrogen regulatory protein P-II; amtB2 (Pcar_1022): Ammonium transporter.
- amtB. Sites: TGCCTCCATTATGGGCA at -263 (score 4.7); TGCCTATTTTGGAAGCA at -242 (score 4.5). Genes: amtB (Pcar_2589): Ammonium transporter.
- glnB-glnA. Sites: TGTTTAAATAATAGTCA at -306 (score 4.1); TGTCTAAATATTGGGCA at -274 (score 4.9). Genes: glnB (Pcar_1500): Nitrogen regulatory protein P-II; glnA (Pcar_1501): Glutamine synthetase type I (EC 6.3.1.2).
